urate conversion to allantoin II

Organisms with evidence: Klebsiella pneumoniae, Xanthomonas campestris, Klebsiella michiganensis M5al, Escherichia coli str. K-12 substr. MG1655, Glycine max, Arabidopsis thaliana, Klebsiella pneumoniae subsp. pneumoniae MGH 78578
Source: MetaCyc

Identifier: PWY-7394
Pathway class: Urate Degradation
Linked pathways: (S)-(+)-allantoin -> Allantoin Degradation
Expected taxonomic range: Bacteria
Key reactions: FAD-dependent urate hydroxylase

Reactions in order:
1. urate + NADH + H+ + oxygen => (S)-5-hydroxyisourate + NAD+ + H2O (EC 1.14.13.113; RXN-11186)
   enzyme: FAD-dependent urate hydroxylase [Klebsiella pneumoniae], encoded by hpxO (B6D1N4); cofactors: FAD
   enzyme: FAD-dependent urate hydroxylase [Xanthomonas campestris], encoded by hpyO (XCC0279); cofactors: FAD
2. (S)-5-hydroxyisourate + H2O => (S)-2-oxo-4-hydroxy-4-carboxy-5-ureidoimidazoline + H+ (EC 3.5.2.17; 3.5.2.17-RXN)
   enzyme: hydroxyisourate hydrolase [Klebsiella oxytoca], encoded by hpxT (B5B0J9)
   enzyme: 5-hydroxyisourate hydrolase [Escherichia coli], encoded by hiuH (b1970); located in periplasm (sensu Gram-negative Bacteria)
   enzyme: hydroxyisourate hydrolase [Glycine max], encoded by HIUHase (Q8S3J3); located in peroxisomal lumen
   enzyme: hydroxyisourate hydrolase [Arabidopsis thaliana], encoded by AT5G58220 (At5g58220)
3. H+ + (S)-2-oxo-4-hydroxy-4-carboxy-5-ureidoimidazoline => (S)-(+)-allantoin + CO2 (EC 4.1.1.97; RXN-6201)
   enzyme: 5-hydroxy-2-oxo-4-ureido-2,5-dihydro-1H imidazole-5-carboxylate decarboxylase [Klebsiella pneumoniae], encoded by hpxQ (B6D1N6); inhibited by allopurinol (competitive)
   enzyme: OHCU decarboxylase [Arabidopsis thaliana], encoded by AT5G58220 (At5g58220)

Genes (7): hpxO, hpyO, hpxT, hiuH, HIUHase, AT5G58220, hpxQ
